Equation: holo-[mycocerosate synthase] + a long-chain fatty acid + ATP = a long-chain fatty acyl-[mycocerosate synthase] + AMP + diphosphate
Left side:
- holo-[mycocerosate synthase]: GENERIC:12641; reactive part O-(pantetheine-4'-phosphoryl)-L-serine residue (CHEBI:64479)
- a long-chain fatty acid [long-chain fatty acid anion]: CHEBI:57560; formula CO2R, charge -1; SMILES *C(=O)[O-]
- ATP [ATP(4−)]: CHEBI:30616; formula C10H12N5O13P3, charge -4; SMILES Nc1ncnc2c1ncn2[C@@H]1O[C@H](COP(=O)([O-])OP(=O)([O-])OP(=O)([O-])[O-])[C@@H](O)[C@H]1O
Right side:
- a long-chain fatty acyl-[mycocerosate synthase]: GENERIC:13239; reactive part O-(S-[long-chain fatty acyl]pantetheine-4'-phosphoryl)serine residue (CHEBI:133243)
- AMP [adenosine 5'-monophosphate(2−)]: CHEBI:456215; formula C10H12N5O7P, charge -2; SMILES Nc1ncnc2c1ncn2[C@@H]1O[C@H](COP(=O)([O-])[O-])[C@@H](O)[C@H]1O
- diphosphate [diphosphate(3−)]: CHEBI:33019; formula HO7P2, charge -3; SMILES O=P([O-])([O-])OP(=O)([O-])O
Reaction SMILES (left to right): *N[C@@H](COP(=O)([O-])OCC(C)(C)[C@@H](O)C(=O)NCCC(=O)NCCS)C(*)=O.*C(=O)[O-].NC1=NC=NC2=C1N=CN2[C@@H]1O[C@H](COP(=O)([O-])OP(=O)([O-])OP(=O)([O-])[O-])[C@@H](O)[C@H]1O>>*N[C@@H](COP(=O)([O-])OCC(C)(C)[C@@H](O)C(=O)NCCC(=O)NCCSC(*)=O)C(*)=O.NC1=NC=NC2=C1N=CN2[C@@H]1O[C@H](COP(=O)([O-])[O-])[C@@H](O)[C@H]1O.O=P([O-])([O-])OP(=O)([O-])O
Status: approved, chemically balanced.
Specific form of: a long-chain fatty acid + holo-[ACP] + ATP = a long-chain fatty acyl-[ACP] + AMP + diphosphate (RHEA:45588)

Enzymes curated in Swiss-Prot (4 proteins, 4 organisms):
- Mycobacterium tuberculosis (strain ATCC 25618 / H37Rv): fadD28 (P9WQ59; physiological direction left-to-right; experimental; PMID:24831705)
- Mycobacterium bovis (strain ATCC BAA-935 / AF2122/97): fadD28 (Q02278; physiological direction left-to-right; by similarity)
- Mycobacterium marinum (strain ATCC BAA-535 / M): fadD28 (B2HIM0; physiological direction left-to-right; by similarity)
- Mycobacterium tuberculosis (strain CDC 1551 / Oshkosh): fadD28 (P9WQ58; physiological direction left-to-right; by similarity)

Literature: PMID:16582482, PMID:25561717, PMID:19182784, PMID:9098059, PMID:24831705

Enzyme classification: EC 6.2.1.49, long-chain fatty acid adenylyltransferase FadD28
Gene Ontology function: GO:0008922 long-chain fatty acid [acyl-carrier-protein] ligase activity
Cross-references: MetaCyc RXN-18531
Comment: Multi-step reaction: RHEA:52336 and RHEA:52340
Rhea entry RHEA:10696.
